Relations of Homo sapiens MIR196A2 in Comparative Toxicogenomics Database, through Pathway Commons

MIR196A2 is affected by arsenite(3-) [PMID 23974009]; sodium arsenite [PMID 29207610].